an aliphatic amine (Homo sapiens): relations recorded in HumanCyc
The pairs below are inferred automatically from reactions and complexes. Any citations are for those, not for the pair itself.

an aliphatic amine is used to produce aldehyde; ammonium; hydrogen peroxide.